OR2G2 (Homo sapiens): relations recorded in Comparative Toxicogenomics Database
Pathway Commons computed the links between genes from records about chemicals. Many just mean that two genes share a chemical or a treatment in the cited papers.

OR2G2 is affected by 4,4'-sulfonyldiphenol [PMID 31601247]; CGP 52608 [PMID 28238834]; Lactic Acid [PMID 30851411]; benzo[a]pyrene [PMID 27901495].
OR2G2 is in a complex with RORA.